# Klhl31 (kelch-like 31)

Organism: Mus musculus
Source: UbiBrowser, known E3 ligase substrates

E3 family: BTB_OTHER

Substrates (1):
- Flnc (filamin C, gamma): In the Klhl31-knockout mice, FlnC protein levels were highly upregulated with no change in transcription, and we further demonstrated that Klhl31 targets FlnC for ubiquitination and degradation; PMID 28872460
